MNXR161788: Phospholipid: diacylglycerol acyltransferase (18:1(9Z)/20:5(5Z,8Z,11Z,14Z,17Z)/20:5(5Z,8Z,11Z,14Z,17Z))

Reaction: 1,2-Diacyl-sn-glycerol(18:1(9Z)/20:5(5Z,8Z,11Z,14Z,17Z)) (MNXM1091549) + Phosphatidylcholine(14:0/20:5(5Z,8Z,11Z,14Z,17Z)) (MNXM1093714) = 1-14:0-2-lysophosphatidylcholine (MNXM1091648) + Triacylglycerol (18:1(9Z)/20:5(5Z,8Z,11Z,14Z,17Z)/20:5(5Z,8Z,11Z,14Z,17Z)) (MNXM1094218)
Not balanced or not checked.
Compounds:
- 1,2-Diacyl-sn-glycerol(18:1(9Z)/20:5(5Z,8Z,11Z,14Z,17Z)) (MNXM1091549; biggM:12dgr1819Z205n3)
- Phosphatidylcholine(14:0/20:5(5Z,8Z,11Z,14Z,17Z)) (MNXM1093714; biggM:pc140205n3)
- 1-14:0-2-lysophosphatidylcholine (MNXM1091648; biggM:1agpc140)
- Triacylglycerol (18:1(9Z)/20:5(5Z,8Z,11Z,14Z,17Z)/20:5(5Z,8Z,11Z,14Z,17Z)) (MNXM1094218; biggM:tag1819Z205n3205n3)

The same reaction in each source database:
- BiGG PLDAGAT_OLE_EPA_EPA_PC_1_c (Phospholipid: diacylglycerol acyltransferase (18:1(9Z)/20:5(5Z,8Z,11Z,14Z,17Z)/20:5(5Z,8Z,11Z,14Z,17Z))): 1-14:0-2-lysophosphatidylcholine + Triacylglycerol (18:1(9Z)/20:5(5Z,8Z,11Z,14Z,17Z)/20:5(5Z,8Z,11Z,14Z,17Z)) = 1,2-Diacyl-sn-glycerol(18:1(9Z)/20:5(5Z,8Z,11Z,14Z,17Z)) + Phosphatidylcholine(14:0/20:5(5Z,8Z,11Z,14Z,17Z))
